Regulon: MntR regulon
Organism: Gluconacetobacter diazotrophicus PAl 5
Source: RegPrecise 3
Regulator type: Transcription factor
Regulation mode: repressor
Size: 2 genes in 2 operons
Method: comparative genomics reconstruction; positions are relative to the first gene's start codon
Biological process: Manganese homeostasis
Effector: Manganese ion, (Mn2+)
Regulator family: DtxR
Regulator locus tag: Gdia_1353
Regulog: MntR - Rhodospirillales

Regulated operons:
Operon mntH
  Site: CATATAGCTTATTGCATATT at 16 (score 5.1)
  mntH (Gdia_1352): Manganese transporter, NRAMP family
Operon mntR
  Site: AATATGCAATAAGCTATATG at -179 (score 5.1)
  mntR (Gdia_1353): Manganese homeostasis transcriptional regulator MntR, DtxR family
